SSH2: innate immunity interactions
Curated in InnateDB. Organism: Homo sapiens.

- STAT5A physically associates with SSH2 gene (physical association; SSH2 DNA). chromatin immunoprecipitation array, CD4-positive, alpha-beta T cell, peripheral blood, PMID 24497979